MRPS21 (Homo sapiens): relations recorded in Comparative Toxicogenomics Database
This database curates links between chemicals and genes. Its gene-to-gene pairs are inferred by rule, often only because both genes are linked to the same chemical, so the cited papers may not show a direct effect.

MRPS21 has its state changed by AQP7 [PMID 11972053, 32406909]; AQP9 [PMID 11972053, 19341753, 32406909]; AS3MT [PMID 28537708, 32406909]; CTSL [PMID 23968587, 32406909]; GSTO1 [PMID 16930657, 32406909]; PNP [PMID 12928150, 19248796, 32406909]; SLCO1B1 [PMID 16479312, 32406909].
MRPS21 is affected by 17beta-estradiol [PMID 23019147]; CGP 52608 [PMID 28238834]; Lactic Acid [PMID 30851411]; aflatoxin B1 [PMID 27153756]; all-trans-retinoic acid [PMID 33167477]; arsenite(3-) [PMID 32406909]; atrazine [PMID 22378314]; benzo[a]pyrene [PMID 27901495]; bisphenol A [PMID 29275510, 30816183, 32528016, 33221593, 34947998, 35598803]; chloropicrin [PMID 26352163, 28476498]; isobutanol [PMID 29432896]; ivermectin [PMID 32959892]; leflunomide [PMID 28988120, 29427785]; lipopolysaccharide [PMID 31059760]; paracetamol [PMID 25704631, 31059760]; ribonucleotide; temozolomide [PMID 31758290].
MRPS21 is in a complex with G3BP1; RORA.